MUT: innate immunity interactions
Curated in InnateDB. Organism: Homo sapiens.

EGR1 interacts with MUT (physical association; MUT dna). chromatin immunoprecipitation assay, prostate cancer cell line, PMID 19032775